COPII-mediated vesicle transport

Organism: Homo sapiens
Source: Reactome R-HSA-204005; GO: COPII vesicle coat assembly (GO:0048208)

COPII components (known as Sec13p, Sec23p, Sec24p, Sec31p, and Sar1p in yeast) traffic cargo from the endoplasmic reticulum to the ER-Golgi intermediate compartment (ERGIC). COPII-coated vesicles were originally discovered in the yeast Saccharomyces cerevisiae using genetic approaches coupled with a cell-free assay. The mammalian counterpart of this pathway is represented here. Newly synthesized proteins destined for secretion are sorted into COPII-coated vesicles at specialized regions of the ER. These vesicles leave the ER, become uncoated and subsequently fuse with the ERGIC membrane.
PMID: 11252894, 17316621

Part of: ER to Golgi Anterograde Transport

Steps in order, forming a cycle whose starting point here is arbitrary:

(1) SAR1 Activation And Membrane Binding
Equation: GTP [cytosol] + SAR1B:GDP [cytosol] => GDP [cytosol] + SAR1B:GTP [endoplasmic reticulum membrane]
Catalyst: PREB [endoplasmic reticulum membrane], guanyl-nucleotide exchange factor activity
SAR1-GDP is recruited to the ER membrane by the transmembrane GEF (Guanine nucleotide exchange factor) PREB (also known as SEC12), where it is converted to SAR1-GTP. PREB itself is recruited to ER exit sites through interaction with MIA2 (also known as CTAGE5).
Where:
  SAR1B:GDP = complex of SAR1B, GDP
  SAR1B:GTP = complex of GTP, SAR1B
PMID: 25202031, 10825291, 10982397
Next: step 2

(2) Inner coat assembly and cargo binding
Equation: SEC23:SEC24 [cytosol] + COPII cargo:receptors [endoplasmic reticulum membrane] + SAR1B:GTP [endoplasmic reticulum membrane] => COPII cargo receptors:SAR1B:GTP:SEC23:SEC24 [endoplasmic reticulum membrane]
SAR1:GTP recruits the cytoplasmic SEC23:SEC24 complex. SEC24, and to a lesser extent SEC23, also mediate interaction with COPII cargo, concentrating it into the emerging vesicle. Transmembrane cargo may interact directly with the inner coat proteins, often in an isoform specific manner; alternately, some transmembrane proteins and all soluble cargo interact first with a cargo receptor of the p24, LMAN or ERV families.
Where:
  SEC23:SEC24 = complex of SEC24, SEC23A
  SEC24 = any of SEC24A, SEC24B, SEC24C, SEC24D
  COPII cargo:receptors = any of SEC23A:SEC24C,D:GOSR2,STX5, procollagen VII:SEC24C:SEC23A, LMAN1:MCFD2:glycosylated FV, FVIII precursor, CNIH1:TFGA,AREG precursors, CNIH2,3:GRIA1, TMED2:TMED10 tetramer:GPI-CD59, GPI-FOLR1, LMAN receptor:glycosylated cargo
  SEC23A:SEC24C,D:GOSR2,STX5 = complex of GOSR2,STX5, SEC23A, SEC24C,D
  GOSR2,STX5 = any of GOSR2, STX5
  SEC24C,D = any of SEC24C, SEC24D
  procollagen VII:SEC24C:SEC23A = complex of SEC24C, SEC23A, nascent procollagen VII vesicle, Procollagen type VII
  Procollagen type VII = complex of 3 Alpha-1(VII) chains
  Alpha-1(VII) chains = any of 3x4Hyp-3Hyp-GalHyl-COL7A1, 3x4Hyp-3Hyp-5Hyl-COL7A1, 3x4Hyp-3Hyp-GlcGalHyl-COL7A1, 3x4Hyp-3Hyp-COL7A1, 3x4Hyp-GalHyl-COL7A1, 3x4Hyp-5Hyl-COL7A1, 3x4Hyp-GlcGalHyl-COL7A1, 3x4Hyp-COL7A1, GalHyl-COL7A1, 5Hyl-COL7A1, COL7A1, GlcGalHyl-COL7A1
  3x4Hyp-3Hyp-GalHyl-COL7A1: with 3 x (2S,4R)-4-hydroxyproline, (2S,3S)-3-hydroxyproline, O5-galactosyl-L-hydroxylysine
  3x4Hyp-3Hyp-5Hyl-COL7A1: with 3 x (2S,4R)-4-hydroxyproline, (2S,3S)-3-hydroxyproline, (2S,5R)-5-hydroxylysine
  3x4Hyp-3Hyp-GlcGalHyl-COL7A1: with 3 x (2S,4R)-4-hydroxyproline, (2S,3S)-3-hydroxyproline, O5-glucosylgalactosyl-L-hydroxylysine
  3x4Hyp-3Hyp-COL7A1: with 3 x (2S,4R)-4-hydroxyproline, (2S,3S)-3-hydroxyproline
  3x4Hyp-GalHyl-COL7A1: with 3 x (2S,4R)-4-hydroxyproline, O5-galactosyl-L-hydroxylysine
  3x4Hyp-5Hyl-COL7A1: with 3 x (2S,4R)-4-hydroxyproline, (2S,5R)-5-hydroxylysine
  3x4Hyp-GlcGalHyl-COL7A1: with 3 x (2S,4R)-4-hydroxyproline, O5-glucosylgalactosyl-L-hydroxylysine
  3x4Hyp-COL7A1: with 3 x (2S,4R)-4-hydroxyproline
  GalHyl-COL7A1: with O5-galactosyl-L-hydroxylysine
  5Hyl-COL7A1: with (2S,5R)-5-hydroxylysine
  GlcGalHyl-COL7A1: with O5-glucosylgalactosyl-L-hydroxylysine
  LMAN1:MCFD2:glycosylated FV, FVIII precursor = complex of hexameric LMAN1:MCFD2, glycosylated FV, FVIII precursor
  hexameric LMAN1:MCFD2 = complex of 6 MCFD2, 6 LMAN1
  glycosylated FV, FVIII precursor = any of Factor V precursor (F5), F8 precursor
  CNIH1:TFGA,AREG precursors = complex of CNIH1, TFGA, AREG precursors
  TFGA, AREG precursors = any of SDGF (AREG), TGFA(24-160)
  CNIH2,3:GRIA1 = complex of GRIA1, CNIH2,3
  CNIH2,3 = any of CNIH2, CNIH3
  TMED2:TMED10 tetramer:GPI-CD59, GPI-FOLR1 = complex of GPI-CD59, GPI-FOLR1, TMED2:TMED10 tetramer
  GPI-CD59, GPI-FOLR1 = any of GPI-FOLR1, GPI-CD59
  GPI-FOLR1: with L-serine amide at 201
  GPI-CD59: with L-asparagine amide at 102
  TMED2:TMED10 tetramer = complex of 2 TMED2, 2 TMED10
  LMAN receptor:glycosylated cargo = complex of glycosylated LMAN cargo, LMAN family receptors
  glycosylated LMAN cargo = any of (Glc)3(GlcNAc)2(Man)9-CTSC, (Glc)3(GlcNAc)2(Man)9-CTSZ, (Glc)3(GlcNAc)2(Man)9-SERPINA1, Glycoproteins with Man8 N-glycans
  (Glc)3(GlcNAc)2(Man)9-CTSC: with N4-(N-acetylamino)glucosyl-L-asparagine
  (Glc)3(GlcNAc)2(Man)9-CTSZ: with N4-(N-acetylamino)glucosyl-L-asparagine
  (Glc)3(GlcNAc)2(Man)9-SERPINA1: with N4-(N-acetylamino)glucosyl-L-asparagine
  Glycoproteins with Man8 N-glycans = any of protein:(GlcNAc)2 (Man)8a, protein:(GlcNAc)2 (Man)8b, protein:(GlcNAc)2 (Man)8c
  protein:(GlcNAc)2 (Man)8a = complex of (GlcNAc)2 (Man)8a, protein
  (GlcNAc)2 (Man)8a = N(4)-{alpha-D-Man-(1->2)-alpha-D-Man-(1->3)-[alpha-D-Man-(1->2)-alpha-D-Man-(1->3)-[alpha-D-Man-(1->2)-alpha-D-Man-(1->6)]-alpha-D-Man-(1->6)]-beta-D-Man-(1->4)-beta-D-GlcNAc-(1->4)-beta-D-GlcNAc}-Asn residue
  protein:(GlcNAc)2 (Man)8b = complex of (GlcNAc)2 (Man)8b, protein
  (GlcNAc)2 (Man)8b = N(4)-{alpha-D-Manp-(1->2)-alpha-D-Manp-(1->2)-alpha-D-Manp-(1->3)-[alpha-D-Manp-(1->3)-[alpha-D-Manp-(1->2)-alpha-D-Manp-(1->6)]-alpha-D-Manp-(1->6)]-beta-D-Manp-(1->4)-beta-D-GlcpNAc-(1->4)-beta-D-GlcpNAc}-Asn residue
  protein:(GlcNAc)2 (Man)8c = complex of protein, (GlcNAc)2 (Man)8c
  (GlcNAc)2 (Man)8c = N(4)-{alpha-D-Man-(1->2)-alpha-D-Man-(1->2)-alpha-D-Man-(1->3)-[alpha-D-Man-(1->6)-[alpha-D-Man-(1->2)-alpha-D-Man-(1->3)]-alpha-D-Man-(1->6)]-beta-D-Man-(1->4)-beta-D-GlcNAc-(1->4)-beta-D-GlcNAc}-Asn residue
  LMAN family receptors = any of LMAN1 hexamer, LMAN2, LMAN2L, LMAN1L
  LMAN1 hexamer = complex of 6 LMAN1
  COPII cargo receptors:SAR1B:GTP:SEC23:SEC24 = complex of COPII cargo:receptors, SEC23:SEC24, SAR1B:GTP
PMID: 10825291, 10982397
Next: step 3, step 4

(3) Loss of SAR1B GTPase
Equation: COPII cargo receptors:SAR1B:GTP:SEC23:SEC24 [endoplasmic reticulum membrane] => SEC23:SEC24 [cytosol] + COPII cargo:receptors [endoplasmic reticulum membrane] + Pi [cytosol] + SAR1B:GDP [cytosol]
Catalyst: COPII cargo receptors:SAR1B:GTP:SEC23:SEC24 [endoplasmic reticulum membrane], GTPase activity (EC 3.6.5.-)
Sar1p-GTP hydrolysis is increased 15-30-fold by Sec23p. Sar1p-GDP is released as a result of this hydrolysis and used in further vesicle sculpting cycles. Sar1p-GTP hydrolysis occurs at two critical points during the cycle, first (as represented here) as a proofreading step, insuring that the cargo is loaded. Later in the cycle Sar1p-GTP hydrolysis triggers the uncoating of the budded vesicle.
PMID: 10825291, 17316621, 10982397
Next: step 1

(4) SEC16 complex binds SAR1B:GTP:SEC23:SEC24
Equation: SEC16A:SEC16B [cytosol] + COPII cargo receptors:SAR1B:GTP:SEC23:SEC24 [endoplasmic reticulum membrane] + TFG hexamer [cytosol] => COPII cargo:receptors:SAR1B:GTP:SEC23:SEC24:SEC16A:SEC16B:TFG hexamer [endoplasmic reticulum membrane]
The multimeric SEC16 complex marks sites of ER exit (ERES) and helps to localize nascent COPII coat complexes through interaction with SEC23 and SAR1 (Battacharyya et al, 2007; Watson et al, 2006; Hughes et al, 2009; Yorimitsu and Sato, 2012; reviewed in Sprangers and Rabouille, 2015). SEC16 may help to prevent premature dissociation of the COPII coats after activation of SEC13 GTPase (Supek et al, 2002; Kung et al, 2012). SEC16 functions with hexameric TFG1, which is recruited to the ERES through direct interaction with SEC16 and is required for cargo traffic out of the ER and for organization of the ER-to-ERGIC boundary (Witte et al, 2001; Beetz et al, 2012; Johnson et al, 2015).
Where:
  SEC16A:SEC16B = complex of SEC16B, SEC16A
  TFG hexamer = complex of 6 TFG
  COPII cargo:receptors:SAR1B:GTP:SEC23:SEC24:SEC16A:SEC16B:TFG hexamer = complex of SEC16A:SEC16B, COPII cargo receptors:SAR1B:GTP:SEC23:SEC24, TFG hexamer
PMID: 22157747, 17005010, 17192411, 22675024, 23479643, 25586378, 12235121, 19638414, 21478858, 25619252
Next: step 5

(5) SEC31:SEC13 and v-SNARE recruitment
Equation: COPII cargo:receptors:SAR1B:GTP:SEC23:SEC24:SEC16A:SEC16B:TFG hexamer [endoplasmic reticulum membrane] + SEC31:SEC13:SEC23IP [cytosol] + ER-to-ERGIC v-SNARES [endoplasmic reticulum membrane] => COPII cargo:receptors:SAR1B:GTP:SEC23:SEC24:SEC16A:SEC16B:TFG hexamer:SEC13:SEC31:SEC23IP:v-SNARES [endoplasmic reticulum membrane]
The outer coat proteins SEC13 and SEC31A are thought to exist in a cytosolic heterohexamer with SEC23IP and are recruited to the ER through interaction with pre-bound SEC23-SEC24 complexes (Stephens et al, 2000; Hammond and Glick, 2000; Stagg et al. 2006; Ong et al, 2010; reviewed in Szul and Sztul, 2011). Human SEC31B is close to 50% identical to human SEC31A (Tang et al. 2000, Stankewich et al. 2006). While SEC31A is ubiquitously and abundantly expressed, SEC31B is expressed at a high level in testis (Tang et al. 2000: Northern blot; Stankewich et al. 2006: Northern blot and dot-blot), thymus (Tang et al. 2000: Northern blot; Stankewich et al. 2006: dot-blot), cerebellum (Stankewich et al. 2006: dot-blot), lymph node (Stankewich et al. 2006: dot-blot), and pituitary gland (Stankewich et al. 2006: dot-blot) and at a low level in other tissues (Tang et al. 2000; Stankewich et al. 2006). SEC31B can form dimers with SEC31A (Stankewich et al. 2006) and it co-immunoprecipitates and co-localizes with at least two components of the COPII coat, SEC23 and SEC13 (Stankewich et al. 2006). The dynamic behavior of SEC31B in the cells is consistent with its participation with COPII-coated organelles (Stankewich et al. 2006). In a zebrafish model of retinal development, oligonucleotide-mediated gene knockdown of either sec31a or sec31b leads to loss of COPII function (Niu et al. 2014). In Arabidopsis, SEC31A and SEC31B were both shown to function as COPII components that are essential and interchangeable in pollen development (Liu et al. 2021). Based on experimental evidence described above, SEC31B is annotated as a candidate SEC31 component of the COPII coat. v-SNAREs such as the SEC22 proteins are also incorporated into the emerging vesicle through interactions with components of the COPII coat (Xu et al, 2000; Mancias and Goldberg, 2008; Gordon et al, 2010; reviewed in Szul and Sztul, 2011; Lord et al, 2013).
Where:
  SEC31:SEC13:SEC23IP = complex of 2 SEC13, 2 SEC31, SEC23IP
  SEC31 = any of SEC31A, SEC31B
  ER-to-ERGIC v-SNARES = any of SEC22B, PalmC-YKT6, SEC22A, SEC22C
  PalmC-YKT6: with S-palmitoyl-L-cysteine at 194
  COPII cargo:receptors:SAR1B:GTP:SEC23:SEC24:SEC16A:SEC16B:TFG hexamer:SEC13:SEC31:SEC23IP:v-SNARES = complex of COPII cargo:receptors:SAR1B:GTP:SEC23:SEC24:SEC16A:SEC16B:TFG hexamer, SEC31:SEC13:SEC23IP, ER-to-ERGIC v-SNARES
PMID: 10825291, 20679433, 23378591, 20545907, 16407955, 10788476, 10982397, 33340171, 18843296, 22013193, 16495487, 11035026, 24627485
Next: step 6

(6) Vesicle budding
Equation: COPII cargo:receptors:SAR1B:GTP:SEC23:SEC24:SEC16A:SEC16B:TFG hexamer:SEC13:SEC31:SEC23IP:v-SNARES [endoplasmic reticulum membrane] => SAR1B [cytosol] + SEC16A:SEC16B [cytosol] + COPII cargo:receptors:SEC23:SEC24:SEC13:SEC31:SEC23IP:v-SNAREs [ER to Golgi transport vesicle membrane] + Pi [cytosol] + TFG hexamer [cytosol]
Catalyst: COPII cargo:receptors:SAR1B:GTP:SEC23:SEC24:SEC16A:SEC16B:TFG hexamer:SEC13:SEC31:SEC23IP:v-SNARES [endoplasmic reticulum membrane], GTPase activity (EC 3.6.5.-)
Once loaded the vesicles become fully sculpted, pinch off from the ER and bud into the cytosol. Budding depends on SAR1:GTPase activity and likely releases the SEC16 complex. SAR1:GTPase activity may result in partial uncoating of the emerging vesicle, allowing SEC23 to be exposed for subsequent TRAPPCII binding.
Where:
  COPII cargo:receptors:SEC23:SEC24:SEC13:SEC31:SEC23IP:v-SNAREs = complex of SEC13:SEC31:SEC23IP, SEC23:SEC24, ER-to-ERGIC v-SNARES, COPII cargo:receptors
  SEC13:SEC31:SEC23IP = complex of 2 SEC13, SEC23IP, 2 SEC31
PMID: 10825291, 10982397
Next: step 7

(7) COPII coat binds TRAPPCII and RAB1:GDP
Equation: RAB1:GDP [cytosol] + TRAPPCII [cytosol] + COPII cargo:receptors:SEC23:SEC24:SEC13:SEC31:SEC23IP:v-SNAREs [ER to Golgi transport vesicle membrane] => COPII cargo:receptors:SEC23:SEC24:SEC13:SEC31:SEC23IP:v-SNAREs:TRAPPCII:RAB1:GDP [COPII-coated ER to Golgi transport vesicle]
TRAPPC is a multi-subunit tethering complex that facilitates ER-to-Golgi traffic (reviewed in Barrowman et al, 2010; Brunet and Sacher, 2014). TRAPPC is a guanine-nucleotide exchange factor for RAB1 and is recruited to ER-derived vesicles by virtue of an interaction between the TRAPPC component TRAPPC3 and the coat protein SEC23 (Cai et al, 2007; Lord et al, 2011).
Where:
  RAB1:GDP = complex of RAB1, GDP
  RAB1 = any of RAB1A, RAB1B
  TRAPPCII = complex of TRAPPC4, TRAPPC2L, TRAPPC2, TRAPPC5, TRAPPC3, TRAPPC9, TRAPPC1, TRAPPC10, TRAPPC6A, TRAPPC6B
  COPII cargo:receptors:SEC23:SEC24:SEC13:SEC31:SEC23IP:v-SNAREs:TRAPPCII:RAB1:GDP = complex of RAB1:GDP, TRAPPCII, COPII cargo:receptors:SEC23:SEC24:SEC13:SEC31:SEC23IP:v-SNAREs
PMID: 17287728, 20966969, 24917561, 21532587
Next: step 8

(8) Nucleotide exchange on RAB1
Equation: GTP [cytosol] + COPII cargo:receptors:SEC23:SEC24:SEC13:SEC31:SEC23IP:v-SNAREs:TRAPPCII:RAB1:GDP [COPII-coated ER to Golgi transport vesicle] => GDP [cytosol] + COPII cargo:receptors:SEC23:SEC24:SEC13:SEC31:SEC23IP:v-SNAREs:TRAPPCII:RAB1:GTP [COPII-coated ER to Golgi transport vesicle]
Catalyst: COPII cargo:receptors:SEC23:SEC24:SEC13:SEC31:SEC23IP:v-SNAREs:TRAPPCII:RAB1:GDP [COPII-coated ER to Golgi transport vesicle], guanyl-nucleotide exchange factor activity (active unit: TRAPPCII)
The TRAPPC complex acts as a guanine-nucleotide exchange factor for RAB1, activating it (Yamasaki et al, 2009; reviewed in Brunet and Sacher, 2014).
Where:
  COPII cargo:receptors:SEC23:SEC24:SEC13:SEC31:SEC23IP:v-SNAREs:TRAPPCII:RAB1:GTP = complex of TRAPPCII, RAB1:GTP, COPII cargo:receptors:SEC23:SEC24:SEC13:SEC31:SEC23IP:v-SNAREs
  RAB1:GTP = complex of RAB1, GTP
PMID: 19656848, 24917561
Next: step 9

(9) RAB1:GTP binds USO1 and GORASP1:GOLGA2
Equation: GOLGA2:GORASP1 [endoplasmic reticulum-Golgi intermediate compartment membrane] + COPII cargo:receptors:SEC23:SEC24:SEC13:SEC31:SEC23IP:v-SNAREs:TRAPPCII:RAB1:GTP [COPII-coated ER to Golgi transport vesicle] + USO1 homodimer [cytosol] => COPII cargo:receptors:SEC23:SEC24:SEC13:SEC31:SEC23IP:v-SNAREs:TRAPPCII:RAB1:GTP:USO1 homodimer:GOLGA2:GORASP1 [endoplasmic reticulum-Golgi intermediate compartment membrane]
Protein protein interactions involving activated RAB1:GTP help dock the ER-derived vesicle on the cis-Golgi membrane (reviewed in Lord et al, 2013) . Independently, RAB:GTP interacts with both the USO1 homodimer (a long coiled coil tethering factor also known as p115) and the GOLGA2 component of the GOLGA2:GORASP1 complex on the cis-Golgi membrane (Allan et al, 2000; Moyer et al, 2001; Weide et al, 2001). USO1 also contacts GOLGA2 directly (Nakamura et al, 1997; Seeman et al, 2000). t-SNARES such as STX5, GOSR1and GOSR2 also participate in this complex on the cis-ERGIC membrane (Brandon et al, 2006; Shorter et al, 2002; reviewed in Brandizzi and Barlowe, 2013).
Where:
  GOLGA2:GORASP1 = complex of GOLGA2, GORASP1
  USO1 homodimer = complex of 2 USO1
  COPII cargo:receptors:SEC23:SEC24:SEC13:SEC31:SEC23IP:v-SNAREs:TRAPPCII:RAB1:GTP:USO1 homodimer:GOLGA2:GORASP1 = complex of USO1 homodimer, GOLGA2:GORASP1, COPII cargo:receptors:SEC23:SEC24:SEC13:SEC31:SEC23IP:v-SNAREs:TRAPPCII:RAB1:GTP
PMID: 16624868, 11927603, 10903204, 10679020, 23698585, 23378591, 9150144, 11285137, 11306556
Next: step 10

(10) CSNK1D phosphorylates SEC23
Equation: 3 ATP [cytosol] + COPII cargo:receptors:SEC23:SEC24:SEC13:SEC31:SEC23IP:v-SNAREs:TRAPPCII:RAB1:GTP:USO1 homodimer:GOLGA2:GORASP1 [endoplasmic reticulum-Golgi intermediate compartment membrane] => p-S738,T744 SEC23A [cytosol] + TRAPPCII [cytosol] + 3 ADP [cytosol] + p-SEC24 [cytosol] + RAB1:GTP [endoplasmic reticulum-Golgi intermediate compartment membrane] + SEC31:SEC13:SEC23IP [cytosol] + COPII cargo:receptors:v:SNAREs:GOLGA2:GORASP1:USO1 homodimer [endoplasmic reticulum-Golgi intermediate compartment membrane]
Catalyst: CSNK1D [endoplasmic reticulum-Golgi intermediate compartment membrane], protein serine/threonine kinase activity (EC 2.7.11.-)
Coat release at the ERGIC membrane may be stimulated by CSNK1D-dependent phosphorylation of SEC23 and SEC24 (Lord et al, 2011).
Where:
  p-S738,T744 SEC23A: with O-phospho-L-serine at 738, O-phospho-L-threonine at 744
  p-SEC24 = any of p-SEC24A, p-SEC24B, p-SEC24C, p-SEC24D
  p-SEC24A: with phosphorylated residue
  p-SEC24B: with phosphorylated residue
  p-SEC24C: with phosphorylated residue
  p-SEC24D: with phosphorylated residue
  COPII cargo:receptors:v:SNAREs:GOLGA2:GORASP1:USO1 homodimer = complex of USO1 homodimer, GOLGA2:GORASP1, ER-to-ERGIC v-SNARES, COPII cargo:receptors
PMID: 21532587
Next: step 11, step 16

(11) BET1:GOSR2:STX5 bind v-SNARES on tethered vesicle
Equation: BET1:GOSR2:STX5:SCFD1 [endoplasmic reticulum-Golgi intermediate compartment membrane] + COPII cargo:receptors:v:SNAREs:GOLGA2:GORASP1:USO1 homodimer [endoplasmic reticulum-Golgi intermediate compartment membrane] => COPII cargo:receptors [endoplasmic reticulum-Golgi intermediate compartment membrane] + GOLGA2:GORASP1 [endoplasmic reticulum-Golgi intermediate compartment membrane] + cis-SNARE [endoplasmic reticulum-Golgi intermediate compartment membrane] + USO1 homodimer [cytosol]
After displacement of the COPII coat, a tetrameric SNAREpin forms between the v-SNARE and the three t-SNARE proteins (Hay et al, 1997; Hay et al, 1998; Hui et al, 1997; Bentley et al, 2006; reviewed in Hong and Lev 2014). This interaction is promoted by the tethering factor USO1 and by the STX5-interacting protein SCFD1 (Wang et al, 2014; Dascher and Balch, 1996; Cao and Barlowe 2000; Flanagan and Barlowe, 2006; reviewed in Lord et al, 2013). The zippering of the SNAREpin provides the mechanical force that drives membrane fusion, releasing cargo into the acceptor compartment (reviewed in Sudhof and Rothman, 2009).
Where:
  BET1:GOSR2:STX5:SCFD1 = complex of STX5,17, SCFD1, BET1, GOSR2
  STX5,17 = any of STX5, STX17
  cis-SNARE = complex of BET1:GOSR2:STX5:SCFD1, ER-to-ERGIC v-SNARES
PMID: 9307973, 8663406, 24119662, 9094723, 23378591, 9647643, 17038314, 10747087, 16303754, 19164740, 25406594
Next: step 12

(12) NSF and SNAPs bind cis-SNARE complex
Equation: NSF hexamer [cytosol] + 3 SNAPs [cytosol] + cis-SNARE [endoplasmic reticulum-Golgi intermediate compartment membrane] => cis-SNARE:NSF hexamer:3xSNAP [endoplasmic reticulum-Golgi intermediate compartment membrane]
After membrane fusion, the cis-SNARE complex is dissociated in an ATP-dependent fashion by the AAA protein NSF in conjunction with SNAP proteins (Mayer et al, 1996; Sollner et al, 1993; reviewed in Jahn and Scheller, 2006; Sudhof and Rothman, 2009).
Where:
  NSF hexamer = complex of 6 NSF
  SNAPs = any of NAPA, NAPB, NAPG
  cis-SNARE:NSF hexamer:3xSNAP = complex of NSF hexamer, 3 SNAPs, cis-SNARE
PMID: 16912714, 8620540, 8221884, 19164740
Next: step 13

(13) NSF ATPase activity dissociates cis-SNARE
Equation: cis-SNARE:NSF hexamer:3xSNAP [endoplasmic reticulum-Golgi intermediate compartment membrane] + ATP [cytosol] => NSF hexamer [cytosol] + ER-to-ERGIC v-SNARES [endoplasmic reticulum-Golgi intermediate compartment membrane] + STX5,17 [endoplasmic reticulum-Golgi intermediate compartment membrane] + 3 SNAPs [cytosol] + Pi [cytosol] + SCFD1 [cytosol] + BET1 [endoplasmic reticulum-Golgi intermediate compartment membrane] + GOSR2 [endoplasmic reticulum-Golgi intermediate compartment membrane]
Catalyst: cis-SNARE:NSF hexamer:3xSNAP [endoplasmic reticulum-Golgi intermediate compartment membrane], ATP hydrolysis activity (active unit: NSF hexamer) (EC 3.6.1.3)
NSF-dependent hydrolysis of ATP is required to disassociate the cis-SNARE complex, releasing the SNAREs for further rounds of membrane fusion (Mayer et al, 1996; Muller et al, 1999; Muller et al, 2002; Otto et al, 1997; Whiteheart et al, 2004; Yu et al, 1999; Zhao et al, 2012; Shah et al, 2015; reviewed in Sudhof and Rothman, 2009).
PMID: 8620540, 21689688, 25492864, 9177194, 10559959, 15037235, 10445031, 19164740, 12070132

(14) TBC1D20 binds RAB1:GTP
Equation: TBC1D20 + RAB1:GTP => RAB1:GTP:TBC1D20
Takes place in: endoplasmic reticulum-Golgi intermediate compartment membrane
TBC1D20 was identified as a GTPase activating protein for RAB1 that stimulates basal GTP hydrolysis by more than 5 orders of magnitude (Haas et al, 2007; Fuchs et al, 2007).
Where:
  RAB1:GTP:TBC1D20 = complex of TBC1D20, RAB1:GTP
PMID: 17562788, 17684057
Next: step 15

(15) TBC1D20 stimulates GTPase activity of RAB1, resulting in hydrolysis of GTP
Equation: RAB1:GTP:TBC1D20 [endoplasmic reticulum-Golgi intermediate compartment membrane] => RAB1:GDP [cytosol] + TBC1D20 [endoplasmic reticulum-Golgi intermediate compartment membrane]
Catalyst: RAB1:GTP:TBC1D20 [endoplasmic reticulum-Golgi intermediate compartment membrane], GTPase activity (EC 3.6.5.-)
TBC1D20 was identified as a RAB1-specific GTPase activating protein (GAP) that stimulates RAB1-mediated GTP hydrolysis and plays roles in ER-to-Golgi trafficking. TBC1D20 is the only GAP that has been identified to block delivery of secretory cargo from the ER to the cell surface (Haas et al, 2007).
PMID: 17684057

(16) PP6 dephosphorylates SEC24
Equation: p-SEC24 + H2O => SEC24 + Pi
Takes place in: cytosol
Catalyst: PP6, protein serine/threonine phosphatase activity (active unit: PPP6C) (EC 3.1.3.16)
PP6 dephosphorylates released coat proteins including SEC24, SEC31 and SEC23, allowing them to recycle for further rounds of vesicle budding from the ER (Lord et al, 2011; Bhandari et al, 2013).
Where:
  PP6 = complex of ANKRD28, PPP6R1,3, PPP6C
  PPP6R1,3 = any of PPP6R1, PPP6R3
PMID: 23864707, 21532587

Members (69): ANKRD28, AREG, BET1, CD59, CNIH1, CNIH2, CNIH3, COL7A1, CSNK1D, CTSC, CTSZ, F5, F8, FOLR1, GOLGA2, GORASP1, GOSR2, GRIA1, LMAN1, LMAN1L, LMAN2, LMAN2L, MCFD2, NAPA, NAPB, NAPG, NSF, PPP6C, PPP6R1, PPP6R3, PREB, RAB1A, RAB1B, SAR1B, SCFD1, SEC13, SEC16A, SEC16B, SEC22A, SEC22B, SEC22C, SEC23A, SEC23IP, SEC24A, SEC24B, SEC24C, SEC24D, SEC31A, SEC31B, SERPINA1, STX17, STX5, TBC1D20, TFG, TGFA, TMED10, TMED2, TRAPPC1, TRAPPC10, TRAPPC2, TRAPPC2L, TRAPPC3, TRAPPC4, TRAPPC5, TRAPPC6A, TRAPPC6B, TRAPPC9, USO1, YKT6